Reaction pattern (SMIRKS) and its reactant and product patterns
[#6:9]=[#6:10]@-[C:6]([H])([#8:2][H:11])[C:5]([H])(@-[#6:7]=[#6:8])[#8:1][H:12]>>[H:12][#8:1]-[#6:5](-[#6:7]=[#6:8])=[#6:6](-[#8:2][H:11])-[#6:10]=[#6:9]
[#6:9]=[#6:10]@-[C:6]([H])([#8:2][H:11])[C:5]([H])(@-[#6:7]=[#6:8])[#8:1][H:12]
[H:12][#8:1]-[#6:5](-[#6:7]=[#6:8])=[#6:6](-[#8:2][H:11])-[#6:10]=[#6:9]

Rule bt0255-2690.1: vic-Dihydrodihydroxyaromatic > vic-Dihydroxyaromatic